Text mining of the figure suggests these Homo sapiens genes: EGFR, VHL, KEAP1, EPO, EPOR
Text mining of the figure suggests these Mus musculus genes: Egfr, Vhl, Keap1, Epo, Epor

Caption: Schema of the effects and mechanisms of drugs targeting hypoxia in CKD. Under normoxic conditions, the prolyl residues of HIF-α are hydroxylated by PHDs. Hydroxylated HIF-α is recognized by the vHL protein and then undergoes ubiquitination and degradation via the ubiquitin–proteasome pathway. Under hypoxic conditions, the above processes are inhibited, and HIF-α accumulates and translocates to the nucleus, thus increasing the expression of the EPO gene and other genes involved in iron metabolism. HIF-PHIs are stabilizers of HIF-PHDs and have multiple effects on CKD. SGLT2 inhibition attenuates the proximal tubular workload, normalizes tubuloglomerular feedback, and reduces glomerular hyperfiltration, thus reducing oxygen consumption and improving tissue oxygenation. SGLT2 blockade shifts some of the transport burden downstream to S3 segments, thick ascending limbs, and collecting ducts, reducing the oxygen partial pressure in the deep cortex and outer medulla, which may mimic systemic hypoxia and then activate the HIF pathway. Under unstressed conditions, Nrf2 is bound to Keap1 and subsequently degraded by the ubiquitin–proteasome pathway. In response to stress, Keap1 is inactivated, resulting in the activation and translocation of Nrf2 to the nucleus. Nrf2 binds to the ARE and activates the transcription of its target genes. Abbreviations: HIF, hypoxia-inducible factor; PHD, prolyl hydroxylase domain; vHL, von Hippel-Lindau protein; UB, ubiquitin; HIF-PHI, hypoxia-inducible factor prolyl-hydroxylase inhibitor; HRE, hypoxia response element; EPO, erythropoietin; EPOR, erythropoietin receptor; CKD, chronic kidney disease; SGLT2, sodium-glucose cotransporter 2; TGF, tubuloglomerular feedback; eGFR, estimated glomerular filtration rate; Keap1, Kelch-like ECH-associated protein 1; Nrf2, nuclear factor erythroid 2-related factor 2; ARE, antioxidant response element.
Paper: Hypoxia and chronic kidney disease. Bin Wang, et al. EBioMedicine. 2022 Mar;77:103942. PMC8921539, F4
Pathway figure: Hypoxia and chronic kidney disease
